A biosynthetic gene cluster
Organism: Streptomyces filamentosus (NCBI taxon 67294)
Biosynthetic class: other
Locus: MG324008.1
Annotation: completeness unknown, quality questionable.

Genes, in cluster order
- bkdC1 (AVE17172.1): BkdC1. EC 2.3.1.168
- bkdB1 (AVE17171.1): BkdB1. predicted role: biosynthetic, additional
- bkdA1 (AVE17170.1): BkdA1. predicted role: biosynthetic, additional; domains TPP_enzyme_C

References: PMID 29411202

This cluster makes branched-chain fatty acids (MIBiG BGC0001535).

Compounds
- branched-chain fatty acids